Organism: Pyrobaculum arsenaticum DSM 13514
Source: RegPrecise 3
Regulator type: Transcription factor
Regulation mode: repressor
Size: 3 genes in 2 operons
Method: comparative genomics reconstruction; positions are relative to the first gene's start codon

Regulated operons:
Operon tenA1-tenA2
  Site: ATAAAGTTTTTAT at -33 (score 5.1)
  tenA1 (Pars_2186): Thiaminase II (EC 3.5.99.2)
  tenA2 (Pars_2187): Thiaminase
Operon thiT
  Site: ATAAAATATTAAT at -33 (score 4.4)
  thiT (Pars_2195): Predicted thiamin transporter ThiT

Regulon: ThiR regulon
Biological process: Thiamine transport; Thiamine biosynthesis
Effector: Thiamine phosphate
Regulator family: [Other]
Regulator locus tag: Pars_1934
Regulog: ThiR - Thermoproteales
